# glucan endo-1,3-beta-glucosidase 5/6
KEGG ortholog K19893
Symbol: GN5_6
EC: 3.2.1.39

Reactions catalysed:
1,3-beta-D-Glucan + H2O <=> D-Glucose + 1,3-beta-D-Glucan (R00308)

Pathways:
Starch and sucrose metabolism (map00500)
Metabolic pathways (map01100)

Functional classification:
KEGG Orthology (KO) > Brite Hierarchies > Protein families: signaling and cellular processes > Glycosylphosphatidylinositol (GPI)-anchored proteins
Enzymes > 3. Hydrolases > 3.2  Glycosylases > 3.2.1  Glycosidases, i.e. enzymes that hydrolyse O- and S-glycosyl compounds > 3.2.1.39  glucan endo-1,3-beta-D-glucosidase
Glycosylphosphatidylinositol (GPI)-anchored proteins > Enzymes

Genes in model organisms:
Arabidopsis thaliana (thale cress): AT4G31140, AT5G58090
Oryza sativa japonica (Japanese rice): 4328252, 4344970

Cross-references:
GO: 0042973
CAZy: CBM43 GH17

References:
Borner GH et al. Identification of glycosylphosphatidylinositol-anchored proteins in Arabidopsis. A proteomic and genomic analysis. Plant Physiol 132:568-77 (2003) doi:10.1104/pp.103.021170
